ZNF579 (Homo sapiens): relations recorded in Comparative Toxicogenomics Database
Gene-to-gene relations here were derived automatically, often by joining two papers through a shared chemical. They need not mean that one gene acts on the other.

ZNF579 has its expression controlled by NOG [PMID 27188386].
ZNF579 is affected by Arsenic [PMID 18414638]; CGP 52608 [PMID 28238834]; N(alpha)-methyl-L-tryptophan [PMID 31054353]; Resveratrol [PMID 23557933]; aflatoxin B1 [PMID 22100608]; aristolochic acid A [PMID 33212167]; butanal [PMID 26079696]; caffeine [PMID 35688186]; copper(II) sulfate [PMID 19549813]; coumarin [PMID 35688186]; cyclosporin A [PMID 25562108]; diazinon [PMID 22964155]; dorsomorphin [PMID 27188386]; lead(0) [PMID 31636367]; testosterone [PMID 33359661]; triclosan [PMID 30510588]; urethane [PMID 28818685]; valproic acid [PMID 25979313, 26272509, 27188386, 29154799]; vorinostat [PMID 27188386].
ZNF579 is in a complex with RORA.